Complex: Follicle Stimulating Hormone, type 4 soluble receptor complex
Organism: Homo sapiens
Complex Portal accession: CPX-26653
Also called: FSH-soluble FSHR complex
Assembly: Heterotrimer

Gonadotropin-receptor complex. Follicle stimulating hormone (FSH) mediates a diverse range of functions by binding to one of four FSH receptor (FSHR) isoforms. The alternatively-spliced isoform 4 FSHR (FSHR-4) may function like a prohormone of the active molecule but its physiological significance is yet to be determined.

Properties: FSHR-4 is a soluble truncated receptor which lacks a transmembrane domain and is thought to function like IGF1 (P05019) to bind FSH within the extracellular matrix to prevent FSH binding to FSHR1-3.

Gene Ontology: receptor complex (GO:0043235)

Components:
the complex Follicle-stimulating hormone complex (CPX-665), 1 copy
FSHR (Follicle-stimulating hormone receptor, UniProt P23945-4), 1 copy

All protein subunits: CGA, FSHB, FSHR
Evidence: biological system reconstruction evidence based on inference from background scientific knowledge used in manual assertion (ECO:0005547)
References: PMID 24692546, PMID 15662415, PMID 34717708, PMID 22802634, PMID 35002517